Relations of Homo sapiens GP2 in Comparative Toxicogenomics Database, through Pathway Commons
Gene-to-gene relations here were derived automatically, often by joining two papers through a shared chemical. They need not mean that one gene acts on the other.

GP2 is affected by Arsenic [PMID 25304211]; CGP 52608 [PMID 28238834]; benzo[a]pyrene [PMID 27901495]; hydralazine [PMID 17183730]; paracetamol [PMID 26690555]; urethane [PMID 28818685]; valproic acid [PMID 17183730].
GP2 is in a complex with RORA.